One subsystem of plata_orig_xml (BioModels MODEL2408040005), a genome-scale metabolic model of an unnamed organism: 3 reactions and 2 genes.

reaction | equation | compartment | EC | gene rule | PMID
fldox_exp | → flavodoxin_oxidized | apicoplast | - | PFI1140w | -
acp_exp | → apoprotein acyl carrier protein | cytoplasm | - | PFB0385w | -
Boundary reactions, cytoplasm, enters the system: Reduced_thioredoxin.

Genes: PFI1140w, PFB0385w

Subsystem: Expression